Emerging role of non-coding RNAs in the regulation of Sonic Hedgehog signaling pathway
Emerging role of non-coding RNAs in the regulation of Sonic Hedgehog signaling pathway. Soudeh Ghafouri-Fard, et al. Cancer Cell Int. 2022;22:282. PMC9469619, F1

A schematic diagram of the role of several ncRNAs in triggering the Sonic Hedgehog signaling cascade in Breast Cancer. Mounting researches suggest that dysregulation of sonic hedgehog signaling pathway can play a key role in tumorigenesis in breast cancer cells. As an illustration, the recent study has detected that overexpression of lncRNA-Hh can activate Shh-GLI1 signaling and promote the expression levels of SOX2 and OCT4, thereby enhancing cancer stem cells generation in Twist-positive breast cancer cells []. Further experiment has validated that lncRNA LOC101930370 can significantly elevate SHH and Gli-1 expression via sponging miR-1471, therefore promoting cell proliferation and metastasis in breast cancer cells by modulating the hedgehog cascade []. Moreover, another research has pointed out that miR-26a has a remarkable part in suppressing breast cancer cell proliferation and invasion via downregulating the expression levels of FAM98A, SHH, SMO and GlI1, thereby inactivating the sonic hedgehog pathway in tumor cells []

Text mining of the figure suggests these Homo sapiens genes: MIR1471, GLI1, KIF7, SUFU, GLI3, GLI2, SOX2, SMO, NANOG, TWIST2, SHH, TSLIG3A
